Possible Homo sapiens genes, matched automatically to the figure's text: PTEN, RHEB, MTOR

Caption: Schematics shown miRNAs which might regulate mGluR/mTOR/LTD signaling. The mGluR/mTOR/LTD consists of two phases. In the early phase, when mGluR receptor is stimulated, the downstream phosphatase PP2A is activated instantly, dephosphorylating FMRP to allow translational burst (arrows are blue colored). In the late phase, activation of the mTOR signaling cascade activates the S6K1 kinase but inhibits the PP2A. FMRP is phosphorylated again, counterbalancing the previous translational burst (arrows are orange colored). miRNAs which might regulate components along the mGluR/mTOR/LTD pathway are classified into three categories. miR-125b, 21, 93, and 451 increase mTOR activity (dashed arrows are red colored). miR-7 and miR-155 decrease mTOR activity (dashed arrows are green colored). miR-199a has a dual function, increasing or decreasing mTOR activity in certain situations (dashed arrows are purple colored).
Paper: Non-coding RNA in Fragile X Syndrome and Converging Mechanisms Shared by Related Disorders. Yafang Zhou, et al. Front Genet. 2019;10:139. PMC6405884, F3
Pathway figure: Schematics shown miRNAs which might regulate mGluR/mTOR/LTD signaling
